Biotransformation rule bt0143: Alkyl or aryl sulfate -> Alkyl or aryl 1-ol (EAWAG-BBD)

Aerobic Likelihood: Neutral
EAWAG-BBD Reaction(s):
- Dodecyl sulfate (CCCCCCCCCCCCOS([O-])(=O)=O) + H2O => 1-Dodecanol (CCCCCCCCCCCCO) + SO42- + H+; catalysed by alkyl sulfatase (EC 3.1.6.-); reference: Davison J, Brunel F, Phanopoulos A, Prozzi D, Terpstra P. Gene (1992) 114(1): 19-24.
- Endosulfan hemisulfate (OS(=O)(=O)OCC1C(=C)[C@@]2(Cl)C(Cl)=C(Cl)[C@]1(Cl)C2(Cl)Cl) + H2O => Endosulfan monoalcohol (OCC1C(=C)[C@@]2(Cl)C(Cl)=C(Cl)[C@]1(Cl)C2(Cl)Cl) + 2H+, SO4; catalysed by endosulfan hemisulfate sulfatase (EC 3.1.6.-); reference: Weir KM, Sutherland TD, Horne I, Russell RJ, Oakeshott JG. Appl Environ Microbiol (2006) 72(5): 3524-30.
- Endosulfan sulfate (ClC1=C(Cl)C2(Cl)C3COS(=O)(=O)OCC3C1(Cl)C2(Cl)Cl) + H2O => Endosulfan diol (OCC1C(CO)C2(Cl)C(Cl)=C(Cl)C1(Cl)C2(Cl)Cl) + SO3; catalysed by endosulfan sulfate hydrolase (EC 3.1.6.-); reference: Martens R. Appl Environ Microbiol (1976) 31(6): 853-8.
Comments:
Aryl sulfate hydrolysis based on EC 3.1.6.1.
Enzymes whose known reactions match this rule in silico (enviLink): endosulfan hemisulfate sulfatase (EC 3.1.6.-); arylsulfatase (EC 3.1.6.1); chondro-6-sulfatase (EC 3.1.6.10); disulfoglucosamine-6-sulfatase (EC 3.1.6.11); D-lactate-2-sulfatase (EC 3.1.6.17); steryl-sulfatase (EC 3.1.6.2); glycosulfatase (EC 3.1.6.3); choline-sulfatase (EC 3.1.6.6); chondro-4-sulfatase (EC 3.1.6.9).